Curated chemical-gene interactions, Comparative Toxicogenomics Database
Organism: Cavia

Effects on cell and tissue processes:
- the compound metabolite results in increased membrane lipid catabolic process, in Liver, Microsomes (PMID 3187193)
- the compound results in increased membrane lipid catabolic process, in Liver (PMID 3187193)
- Metyrapone inhibits the reaction [the compound results in increased membrane lipid catabolic process], in Liver (PMID 3187193)
- phenyl-N-tert-butylnitrone inhibits the reaction [the compound results in increased membrane lipid catabolic process], in Liver (PMID 3187193)

Compound: Halothane (MeSH D006221)
